Improved genome of Agrobacterium radiobacter type strain provides new taxonomic insight into Agrobacterium genomospecies 4
Improved genome of Agrobacterium radiobacter type strain provides new taxonomic insight into Agrobacterium genomospecies 4. Han Ming Gan, et al. PeerJ. 2019;7:e6366. PMC6369824, F5

(A & B) genomic potential of A. tumefaciens B6 and A. radiobacter DSM 30147, respectively, in the biosynthesis of dTDP-L-rhamnose. (C & D) genomic potential of A. tumefaciens B6 and A. radiobacter DSM 30147, respectively, in the biosynthesis of GDP-L-Fucose. Numbers in boxes indicate Enzyme Commission numbers. White and green boxes indicate absence and presence of the corresponding enzymes, respectively, based on GhostKoala annotation ().
